Type: protein
Organism: Homo sapiens

Targets:
[this protein] is a component of COP9 signalosome variant 1 (complex). PMID 18850735
[this protein] is a component of COP9 signalosome variant 2 (complex). PMID 18850735

Regulator: COPS2
Identifier: P61201
Protein name: COP9 signalosome complex subunit 2